Glycolysis in Trypanosoma brucei brucei

Class: Carbohydrate degradation

Sub-pathway: D-glyceraldehyde 3-phosphate and glycerone phosphate from D-glucose
Step 2 of 4: Glucose-6-phosphate isomerase, glycosomal, gene PGI, UniProt P13377, EC 5.3.1.9
  alpha-D-glucose 6-phosphate = beta-D-fructose 6-phosphate [RHEA:11816]
  Location: Glycosome
Step 3 of 4: ATP-dependent 6-phosphofructokinase, gene pfk, UniProt O15648, EC 2.7.1.11
  beta-D-fructose 6-phosphate + ATP = beta-D-fructose 1,6-bisphosphate + ADP + H(+) [RHEA:16109] PMID:9461292
  Cofactors: Mg(2+)
  Regulation: Allosterically activated by AMP.
  Location: Glycosome
  Evidence for the pathway: by sequence model
Step 4 of 4: Fructose-bisphosphate aldolase, glycosomal, gene ALD, UniProt P07752, EC 4.1.2.13
  beta-D-fructose 1,6-bisphosphate = D-glyceraldehyde 3-phosphate + dihydroxyacetone phosphate [RHEA:14729]
  Location: Glycosome

Sub-pathway: D-glyceraldehyde 3-phosphate from glycerone phosphate
Step 1 of 1: Triosephosphate isomerase, glycosomal, UniProt P04789, EC 5.3.1.1
  D-glyceraldehyde 3-phosphate = dihydroxyacetone phosphate [RHEA:18585]
  Location: Glycosome

Sub-pathway: pyruvate from D-glyceraldehyde 3-phosphate
Step 1 of 5: Glyceraldehyde-3-phosphate dehydrogenase, cytosolic, UniProt P10097, EC 1.2.1.12
  D-glyceraldehyde 3-phosphate + phosphate + NAD(+) = (2R)-3-phospho-glyceroyl phosphate + NADH + H(+) [RHEA:10300]
  Location: Cytoplasm
Step 1 of 5: Glyceraldehyde-3-phosphate dehydrogenase, glycosomal, UniProt P22512, EC 1.2.1.12
  D-glyceraldehyde 3-phosphate + phosphate + NAD(+) = (2R)-3-phospho-glyceroyl phosphate + NADH + H(+) [RHEA:10300]
  Location: Glycosome
Step 2 of 5: Phosphoglycerate kinase, cytosolic, UniProt P07377, EC 2.7.2.3
  (2R)-3-phosphoglycerate + ATP = (2R)-3-phospho-glyceroyl phosphate + ADP [RHEA:14801]
  Cofactors: Mg(2+)
  Location: Cytoplasm
Step 2 of 5: Phosphoglycerate kinase, glycosomal, UniProt P07378, EC 2.7.2.3
  (2R)-3-phosphoglycerate + ATP = (2R)-3-phospho-glyceroyl phosphate + ADP [RHEA:14801]
  Cofactors: Mg(2+)
  Location: Glycosome
Step 2 of 5: Phosphoglycerate kinase A, UniProt P08891, EC 2.7.2.3
  (2R)-3-phosphoglycerate + ATP = (2R)-3-phospho-glyceroyl phosphate + ADP [RHEA:14801]
  Cofactors: Mg(2+)
Step 2 of 5: Phosphoglycerate kinase A, UniProt P08892, EC 2.7.2.3
  (2R)-3-phosphoglycerate + ATP = (2R)-3-phospho-glyceroyl phosphate + ADP [RHEA:14801]
  Cofactors: Mg(2+)
Step 2 of 5: Phosphoglycerate kinase, cytosolic, UniProt P08893, EC 2.7.2.3
  (2R)-3-phosphoglycerate + ATP = (2R)-3-phospho-glyceroyl phosphate + ADP [RHEA:14801]
  Cofactors: Mg(2+)
  Location: Cytoplasm
Step 5 of 5: Pyruvate kinase 1, gene PYK1, UniProt P30615, EC 2.7.1.40
  pyruvate + ATP = phosphoenolpyruvate + ADP + H(+) [RHEA:18157]
  Cofactors: Mg(2+), K(+)
  Regulation: Activated by fructose 2,6-bisphosphate, activated by the effector in a cooperative manner.
Step 5 of 5: Pyruvate kinase 2, gene PYK2, UniProt P30616, EC 2.7.1.40
  pyruvate + ATP = phosphoenolpyruvate + ADP + H(+) [RHEA:18157]
  Cofactors: Mg(2+), K(+)
  Regulation: Activated by fructose 2,6-bisphosphate, activated by the effector in a cooperative manner.
